MNXR162062: Phospholipid: diacylglycerol acyltransferase (16:0/16:0/18:2(9Z,12Z))

Reaction: 1-16:1(9Z)-2-lysophosphatidylcholine (MNXM1091650) + Triacylglycerol (16:0/16:0/18:2(9Z,12Z)) (MNXM1094174) = Phosphatidylcholine(16:1(9Z)/18:2(9Z,12Z)) (MNXM1093737) + 1,2-dihexadecanoyl-sn-glycerol (MNXM3132)
Not balanced or not checked.
Compounds:
- 1-16:1(9Z)-2-lysophosphatidylcholine (MNXM1091650; biggM:1agpc161)
- Triacylglycerol (16:0/16:0/18:2(9Z,12Z)) (MNXM1094174; biggM:tag160160182n6)
- Phosphatidylcholine(16:1(9Z)/18:2(9Z,12Z)) (MNXM1093737; biggM:pc1619Z182n6)
- 1,2-dihexadecanoyl-sn-glycerol (MNXM3132; chebi:82929), C35H68O5, charge 0, SMILES CCCCCCCCCCCCCCCC(=O)OC[C@H](CO)OC(=O)CCCCCCCCCCCCCCC

The same reaction in each source database:
- BiGG PLDAGAT_PALM_PALM_LNA_PC_3_c (Phospholipid: diacylglycerol acyltransferase (16:0/16:0/18:2(9Z,12Z))): 1-16:1(9Z)-2-lysophosphatidylcholine + Triacylglycerol (16:0/16:0/18:2(9Z,12Z)) = 1,2-Diacyl-sn-glycerol (dihexadecanoyl, n-C16:0) + Phosphatidylcholine(16:1(9Z)/18:2(9Z,12Z))
